MNXR192656: Flavodoxin--NADP(+) reductase

Reaction: Oxidized-flavodoxins (MNXM1105930) + NADPH (MNXM738702) = Reduced-flavodoxins (MNXM1107626) + NADP(+) (MNXM5)
Not balanced or not checked.
Compounds:
- Oxidized-flavodoxins (MNXM1105930; seedM:cpd27758)
- NADPH (MNXM738702; chebi:57783), C21H26N7O17P3, charge -4, SMILES NC(=O)C1=CN([C@@H]2O[C@H](COP(=O)([O-])OP(=O)([O-])OC[C@H]3O[C@@H](N4C=NC5=C4N=CN=C5N)[C@H](OP(=O)([O-])[O-])[C@@H]3O)[C@@H](O)[C@H]2O)C=CC1
- Reduced-flavodoxins (MNXM1107626; seedM:cpd28083)
- NADP(+) (MNXM5; chebi:58349), C21H25N7O17P3, charge -3, SMILES NC(=O)C1=CC=C[N+]([C@@H]2O[C@H](COP(=O)([O-])OP(=O)([O-])OC[C@H]3O[C@@H](N4C=NC5=C4N=CN=C5N)[C@H](OP(=O)([O-])[O-])[C@@H]3O)[C@@H](O)[C@H]2O)=C1
EC numbers: 1.18.1.2 (ferredoxin--NADP(+) reductase); 1.19.1.1 (flavodoxin--NADP(+) reductase)

The same reaction in each source database:
- ModelSEED rxn19704 (Flavodoxin--NADP(+) reductase; Adrenodoxin reductase; FLAVONADPREDUCT-RXN.c; Ferredoxin--NADP(+) reductase): NADP + H+ + Reduced-flavodoxins = NADPH + Oxidized-flavodoxins
- ModelSEED rxn19705 (Flavodoxin--NADP(+) reductase; Adrenodoxin reductase; FLAVONADPREDUCT-RXN.d; Ferredoxin--NADP(+) reductase): NADP + H+ + Reduced-flavodoxins = NADPH + Oxidized-flavodoxins
- ModelSEED rxn27856 (Adrenodoxin reductase; FLAVONADPREDUCT-RXN.m; Ferredoxin--NADP(+) reductase; Flavodoxin--NADP(+) reductase): NADP + H+ + Reduced-flavodoxins = NADPH + Oxidized-flavodoxins
